Possible Homo sapiens genes, matched automatically to the figure's text: CA3, RYR2, CAT, CAPS, CA1

Caption: Proposed role of ER calcium underlying early disruptions in synaptic homeostasis at the CA3–CA1 synapse in AD. At presynaptic CA3 terminals, RyR-evoked CICR can trigger spontaneous release of neurotransmitter vesicles. During high-frequency activity, CICR can be evoked by voltage-gated calcium influx to increase the residual calcium levels and release probability. In AD, increased RyR expression greatly increases CICR. Increased CICR can alter neurotransmitter vesicle cycling and result in depletion of vesicles from the readily releasable pool as well as the reserve pool. This can initially be remedied by increasing neurotransmitter synthesis and vesicle cycling. Unfortunately, such adaptive mechanisms have the potential to cause metabolic and oxidative stress that may result in apoptosis and synapse loss. At postsynaptic CA1 terminals, NMDAR-mediated calcium signal is amplified by RyR-mediated CICR in dendritic spines, and this phenomenon is required for the induction of synaptic plasticity. In a separate but parallel plasticity pathway, the mGluR–PLC pathway generates IP3, activating IP3R. Activation of IP3Rs supports regenerative calcium waves, which may also be involved in plasticity and gene expression. RyR calcium also activates SK channels, which modulate neuronal excitability by hyperpolarizing the membrane and by setting the frequency of action potential firing. In AD, increased RyR-evoked calcium release increases SK channel activity and can thus affect membrane potential and synaptic plasticity dynamics. Increased SK channel currents decrease neuronal excitability and increase the threshold for induction of synaptic plasticity and thus hinder plasticity. In the AD brains, ER calcium is serving an aberrant role in synaptic transmission and plasticity and is upregulating these presynaptic and postsynaptic calcium-dependent events that alter synaptic homeostasis. SC input, Schaffer collateral input; VGCC, voltage-gated calcium channel.
Paper: Early Presynaptic and Postsynaptic Calcium Signaling Abnormalities Mask Underlying Synaptic Depression in Presymptomatic Alzheimer's Disease Mice. Shreaya Chakroborty, et al. J Neurosci. ;32(24):8341-8353. PMC3417348, Figure 8
Pathway figure: Proposed role of ER calcium underlying early disruptions in synaptic homeostasis at the CA3–CA1 synapse in AD
